FPR3: pathway-derived functional interactions
Reactome functional interaction network. Organism: Homo sapiens.

- FPR3 is functionally linked, without direction, to [same complex, shared input] ANXA1, GNAI1, GNAI2, GNAI3, GNAT3, GNB1, GNG2, HEBP1, MT-RNR2, PLAUR.
- FPR3 is inhibited by (-) [inhibition] GPSM1, GPSM3.